microRNA: hsa-miR-19b-3p
Species: Mus musculus
Database: miRTarBase
Content: experimentally tested microRNA to target interactions; genes are those of the organism named

Weak evidence from HITS-CLIP聽, PMID 24038734 (1):
Zfp618
